A KEGG ortholog group

## Pathways
* ABC transporters (map02010)

## Functional classification
* KEGG Orthology (KO) > Brite Hierarchies > Protein families: signaling and cellular processes > Transporters
* Transporters > ABC transporters, prokaryotic type > Saccharide, polyol, and lipid transporters > Arabinogalactan oligomer/maltooligosaccharide transport system

The ortholog described above: arabinogalactan oligomer / maltooligosaccharide transport system permease protein
KEGG ortholog K15771
Symbol: ganP, mdxF

## Genes in model organisms
* Bacillus subtilis subsp. subtilis 168: ganP, mdxF

## Cross-references
* COG: COG1175
* TC: 3.A.1.1

## References
* Kamionka A and Dahl MK. Bacillus subtilis contains a cyclodextrin-binding protein which is part of a putative ABC-transporter. FEMS Microbiol Lett 204:55-60 (2001) doi:10.1111/j.1574-6968.2001.tb10862.x
* Schonert S et al. Maltose and maltodextrin utilization by Bacillus subtilis. J Bacteriol 188:3911-22 (2006) doi:10.1128/JB.00213-06
* Shipkowski S and Brenchley JE. Bioinformatic, genetic, and biochemical evidence that some glycoside hydrolase family 42 beta-galactosidases are arabinogalactan type I oligomer hydrolases. Appl Environ Microbiol 72:7730-8 (2006) doi:10.1128/AEM.01306-06
